MNXR181533: alcohol dehydrogenase [NAD(P)+]

Reaction: NADH + decanal = (S)-linalool + NAD(+)
Not balanced or not checked.
Compounds:
- NADH (MNXM10; chebi:57945), C21H27N7O14P2, charge -2, SMILES NC(=O)C1=CN([C@@H]2O[C@H](COP(=O)([O-])OP(=O)([O-])OC[C@H]3O[C@@H](N4C=NC5=C4N=CN=C5N)[C@H](O)[C@@H]3O)[C@@H](O)[C@H]2O)C=CC1
- decanal (MNXM7260; chebi:31457), C10H20O, charge 0, SMILES CCCCCCCCCC=O
- (S)-linalool (MNXM1106990; chebi:98), C10H18O, charge 0, SMILES C=C[C@@](C)(O)CCC=C(C)C
- NAD(+) (MNXM8; chebi:57540), C21H26N7O14P2, charge -1, SMILES NC(=O)C1=CC=C[N+]([C@@H]2O[C@H](COP(=O)([O-])OP(=O)([O-])OC[C@H]3O[C@@H](N4C=NC5=C4N=CN=C5N)[C@H](O)[C@@H]3O)[C@@H](O)[C@H]2O)=C1
EC numbers: 1.1.1.71 (alcohol dehydrogenase [NAD(P)(+)])

The same reaction in each source database:
- ModelSEED rxn36207 (alcohol dehydrogenase [NAD(P)+]; ALCOHOL-DEHYDROGENASE-NADP+-RXN.c.metaexp.CPD-8490_CPD-8997_NAD_NADH; alcohol dehydrogenase [NAD(P)]; alcohol:NAD(P)+ oxidoreductase; aldehyde reductase (NADPH/NADH); retinal reductase): NAD + 3 H+ + (+)-Linalool = NADH + Decanal
